Complex: LUBAC-SPATA2-CYLD complex
Species: Homo sapiens
Database: CORUM
Functions: regulation of tumor necrosis factor-mediated signaling pathway; regulation of proteasomal ubiquitin-dependent protein catabolic process; regulation of programmed cell death; regulation of canonical NF-kappaB signal transduction; regulation of nucleotide-binding oligomerization domain containing 2 signaling pathway; protein linear polyubiquitination
Cell line: K562 cells; A549 cells
Purification: tandem affinity purification
Reference: PMID 27545878

Subunits (5):
- SHARPIN (SHANK associated RH domain interactor): Sharpin
- RNF31 (ring finger protein 31): E3 ubiquitin-protein ligase RNF31
- CYLD (CYLD lysine 63 deubiquitinase): Ubiquitin carboxyl-terminal hydrolase CYLD
- SPATA2 (spermatogenesis associated 2): Spermatogenesis-associated protein 2
- RBCK1 (RANBP2-type and C3HC4-type zinc finger containing 1): RanBP-type and C3HC4-type zinc finger-containing protein 1
